Alternate Carbon metabolism in Shigella sonnei Ss046
Subsystem of iSSON_1240, a genome-scale metabolic model of Shigella sonnei Ss046. It holds 1 reaction and 2 genes.

reaction | equation | compartment | EC | gene rule | PMID
2,4-dihydroxyhept-2-ene-1,7-dioic acid aldolase | 2,4-Dihydroxyhept-2-enedioate => Pyruvate + Succinic semialdehyde | cytosol | 4.1.2.52 | hpaI and SSON_2306 | -

Genes: hpaI, SSON_2306